MNXR101937: Nucleoside-diphosphate kinase (ATP:dTDP)

Reaction: dTDP + ATP = dTTP + ADP
Mass and charge balanced.
EC numbers: 2.7.4.6 (nucleoside-diphosphate kinase)

The same reaction in each source database:
- BiGG NDPK4 (Nucleoside-diphosphate kinase (ATP:dTDP)): ADP C10H12N5O10P2 + DTTP C10H13N2O14P3 = ATP C10H12N5O13P3 + DTDP C10H13N2O11P2
- BiGG NDPK4m (ATP:dTDP phosphotransferase, mitochondria): ADP C10H12N5O10P2 + DTTP C10H13N2O14P3 = ATP C10H12N5O13P3 + DTDP C10H13N2O11P2
- BiGG NDPK4n (Nucleoside-diphosphate kinase (ATP:dTDP), nuclear): ADP C10H12N5O10P2 + DTTP C10H13N2O14P3 = ATP C10H12N5O13P3 + DTDP C10H13N2O11P2
- KEGG R02093 (ATP:dTDP phosphotransferase): ATP + dTDP <=> ADP + dTTP
- MetaCyc DTDPKIN-RXN: ATP + dTDP => ADP + dTTP
- Rhea 27682: dTDP + ATP = dTTP + ADP
- SABIO-RK 423: ATP + dTDP = ADP + dTTP
- ModelSEED rxn01512 (ATP:dTDP phosphotransferase; R02093; dTDP phosphotransferase; dtdp kinase; nucleoside-diphosphate kinase (ATP:dTDP); nucleoside-diphosphatekinase-ATP-dTDP): ATP + dTDP = ADP + TTP
- ModelSEED rxn19643 (DTDPKIN-RXN.n; ATP:dTDP phosphotransferase; dTDP phosphotransferase; dtdp kinase; nucleoside-diphosphate kinase (ATP:dTDP); nucleoside-diphosphatekinase-ATP-dTDP): ATP + dTDP = ADP + TTP
- ModelSEED rxn27839 (DTDPKIN-RXN.d; ATP:dTDP phosphotransferase; dTDP phosphotransferase; dtdp kinase; nucleoside-diphosphate kinase (ATP:dTDP); nucleoside-diphosphatekinase-ATP-dTDP): ATP + dTDP = ADP + TTP
- ModelSEED rxn27840 (DTDPKIN-RXN.m; ATP:dTDP phosphotransferase; dTDP phosphotransferase; dtdp kinase; nucleoside-diphosphate kinase (ATP:dTDP); nucleoside-diphosphatekinase-ATP-dTDP): ATP + dTDP = ADP + TTP
- ModelSEED rxn32898 (dTDP phosphotransferase; ATP:dTDP phosphotransferase; dtdp kinase; nucleoside-diphosphate kinase (ATP:dTDP); nucleoside-diphosphatekinase-ATP-dTDP; rxn272_v): ATP + dTDP = ADP + TTP
- VMH NDPK4: ATP + dTDP => ADP + dTTP
- VMH NDPK4m: ATP + dTDP => ADP + dTTP
- VMH NDPK4n: ATP + dTDP => ADP + dTTP
